Szappanos2011_GeneticInteractionNetwork_YeastMetabolism (BioModels MODEL1107190000): Transport  Endoplasmic Reticular
Organism: Saccharomyces cerevisiae
16 reactions.

reaction | equation | compartment | EC | gene rule | PMID
6PGLter: 6 phospho D glucono 1 5 lactone endoplasmic reticular transport via diffusion | 6 phospho D glucono 1 5 lactone [cytosol] <=> 6 phospho D glucono 1 5 lactone [endoplasmic_Reticulum] | several | - | - | -
CER1_24ter: ceramide 1 C24 endoplasmic reticular transport | Ceramide 1 Sphinganinen C240 [cytosol] <=> Ceramide 1 Sphinganinen C240 [endoplasmic_Reticulum] | several | - | - | -
CER1_26ter: ceramide 1 C26 endoplasmic reticular transport | Ceramide 1 Sphinganinen C260 [cytosol] <=> Ceramide 1 Sphinganinen C260 [endoplasmic_Reticulum] | several | - | - | -
CER2_24ter: ceramide 2 C24 endoplasmic reticular transport | Ceramide 2 Phytosphingosinen C240 [cytosol] <=> Ceramide 2 Phytosphingosinen C240 [endoplasmic_Reticulum] | several | - | - | -
CER2_26ter: ceramide 2 C26 endoplasmic reticular transport | Ceramide 2 Phytosphingosinen C260 [cytosol] <=> Ceramide 2 Phytosphingosinen C260 [endoplasmic_Reticulum] | several | - | - | -
DOLPt2er: dolichol phosphate endoplasmic reticular transport via proton symport | Dolichol phosphate [cytosol] + H [cytosol] <=> Dolichol phosphate [endoplasmic_Reticulum] + H [endoplasmic_Reticulum] | several | - | - | -
ERGSTter: ergosterol endoplasmic reticular transport | Ergosterol [endoplasmic_Reticulum] <=> Ergosterol [cytosol] | several | - | - | -
ERGTETROLter: Ergosta 5 6 22 24 28 tetraen 3beta ol endoplamic reticular transport | Ergosta 5 7 22 24 28 tetraen 3beta ol [cytosol] <=> Ergosta 5 7 22 24 28 tetraen 3beta ol [endoplasmic_Reticulum] | several | - | - | -
G6Pter: glucose 6 phosphate endoplasmic reticular transport via diffusion | D Glucose 6 phosphate [cytosol] <=> D Glucose 6 phosphate [endoplasmic_Reticulum] | several | - | - | -
H2Oter: H2O endoplasmic reticulum transport | H2O [cytosol] <=> H2O [endoplasmic_Reticulum] | several | - | - | -
MANNANter: mannan endoplasmic reticulum transport via diffusion | Mannan [cytosol] <=> Mannan [endoplasmic_Reticulum] | several | - | - | -
O2ter: O2 transport endoplasmic reticulum | O2 [cytosol] <=> O2 [endoplasmic_Reticulum] | several | - | - | -
PSPH1Pter: phytosphinganine 1 phosphate endoplasmic reticular transport | Phytosphingosine 1 phosphate [cytosol] => Phytosphingosine 1 phosphate [endoplasmic_Reticulum] | several | - | - | -
SPH1Pter: sphinganine 1 phosphate endoplasmic reticular transport | Sphinganine 1 phosphate [cytosol] => Sphinganine 1 phosphate [endoplasmic_Reticulum] | several | - | - | -
SQ23EPXter: Squalene 2 3 epoxide endoplamic reticular transport | S Squalene 2 3 epoxide [endoplasmic_Reticulum] <=> S Squalene 2 3 epoxide [cytosol] | several | - | - | -
SQLter: squalene endoplamic reticular transport | Squalene [cytosol] <=> Squalene [endoplasmic_Reticulum] | several | - | - | -